MNXR144716: anteisopentadecanoyl-UDP-glucosyltransferase (monoglucosyl)

Reaction: UDP + Monoglucosyl-1,2 dianteisopentadecanoylglycerol = UDP-alpha-D-glucose + 1,2-Dianteisopentadecanoyl-sn-glycerol
Not balanced or not checked.
Compounds:
- UDP (MNXM1102128; chebi:58223), C9H11N2O12P2, charge -3, SMILES O=C1C=CN([C@@H]2O[C@H](COP(=O)([O-])OP(=O)([O-])[O-])[C@@H](O)[C@H]2O)C(=O)N1
- Monoglucosyl-1,2 dianteisopentadecanoylglycerol (MNXM7536; seedM:cpd15744)
- UDP-alpha-D-glucose (MNXM1364019; chebi:58885), C15H22N2O17P2, charge -2, SMILES O=C1C=CN([C@@H]2O[C@H](COP(=O)([O-])OP(=O)([O-])O[C@H]3O[C@H](CO)[C@@H](O)[C@H](O)[C@H]3O)[C@@H](O)[C@H]2O)C(=O)N1
- 1,2-Dianteisopentadecanoyl-sn-glycerol (MNXM7957; seedM:cpd15705)

The same reaction in each source database:
- ModelSEED rxn10287 (anteisopentadecanoyl-UDP-glucosyltransferase (monoglucosyl)): UDP-glucose + 1,2-Dianteisopentadecanoyl-sn-glycerol = UDP + Monoglucosyl-1,2 dianteisopentadecanoylglycerol
